MNXR202090: reaction in the MetaNetX namespace

Reaction: thromboxane B2 (MNXM1104004) [side 1] + 2 (S)-lactate (MNXM1371363) [side 2] = thromboxane B2 (MNXM1104004) [side 2] + 2 (S)-lactate (MNXM1371363) [side 1]
Mass and charge balanced. Transport between compartments.

The same reaction in each source database:
- Rhea 74407: thromboxane B2(out) + 2 (S)-lactate(in) = thromboxane B2(in) + 2 (S)-lactate(out)
